Ortholog: benzylsuccinate synthase alpha subunit
KEGG ortholog K07540
Symbol: bssA
EC: 4.1.99.11

Reactions catalysed:
* Toluene + Fumarate <=> Benzylsuccinate (R05598)

Pathways:
* Toluene degradation (map00623)
* Metabolic pathways (map01100)
* Microbial metabolism in diverse environments (map01120)
* Degradation of aromatic compounds (map01220)

Modules:
* Toluene degradation, anaerobic, toluene => benzoyl-CoA (M00418)

Functional classification:
* Enzymes > 4. Lyases > 4.1  Carbon-carbon lyases > 4.1.99  Other carbon-carbon lyases > 4.1.99.11  benzylsuccinate synthase

Cross-references:
* COG: COG1882
* GO: 0018805

References:
* Leuthner B et al. Biochemical and genetic characterization of benzylsuccinate synthase from Thauera aromatica: a new glycyl radical enzyme catalysing the first step in anaerobic toluene metabolism. Mol Microbiol 28:615-28 (1998) PMID:9632263
